TTLL7
Organism: Homo sapiens
Identifier: Q6ZT98
Protein name: Tubulin polyglutamylase TTLL7

Regulation collected from pathway and interaction resources:
AR (Androgen receptor) regulates transcription of TTLL7 [HTRIdb; PMID 20610535]
Binding partners, no direction known: APP [HINT, InnateDB; PMID 21244100, 21832049]

Intercellular roles and location: intracellular